# 3-epi-6-deoxocathasterone 23-monooxygenase (3-epi-6-deoxocathasterone 23-monooxygenase CYP90D1, CYP90D1, UniProt Q94IA6)

Organism: Arabidopsis thaliana
EC: 1.14.14.147

## Reactions catalysed
22alpha-Hydroxycampesterol + Oxygen + FMNH2 => (22R,23R)-22,23-Dihydroxycampesterol + FMN + Water + Hydrogen Ion
3-Epi-6-deoxocathesterone + Oxygen + FMNH2 => FMN + Hydrogen Ion + Water + 6-Deoxotyphasterol
(22R,23R)-22,23-Dihydroxycampesterol + Water + Hydrogen Ion + FMN => (22R, 23R)-22,23-dihydroxy-campest-4-en-3-one + Oxygen + FMNH2
(22α)-hydroxy-campest-4-en-3-one + FMNH2 + Oxygen => (22R, 23R)-22,23-dihydroxy-campest-4-en-3-one + Hydrogen Ion + Water + FMN
Cathasterone + Oxygen + FMNH2 => Teasterone + Water + Hydrogen Ion + FMN
6-Deoxocathasterone + Oxygen + FMNH2 => 6-Deoxoteasterone + Hydrogen Ion + FMN + Water
(22α)-hydroxy-5α-campestan-3-one + Hydrogen Ion + Water + FMN => 3-Dehydro-6-deoxo-teasterone + Oxygen + FMNH2

## Function
Involved in brassinosteroid (BR) biosynthesis (PubMed:15703058, PubMed:17138693). May convert teasterone to 3-dehydroteasterone, or 6-deoxoteasterone to 3-dehydro-6-deoxoteasterone (PubMed:15703058). C-23 hydroxylase that converts directly (22S,24R)-22-hydroxy-5-alpha-ergostan-3-one and 3-epi-6-deoxocathasterone to 3-dehydro-6-deoxoteasterone and 6-deoxotyphasterol, respectively (PubMed:17138693). These C-23 hydroxylation shortcuts bypass campestanol, 6-deoxocathasterone, and 6-deoxoteasterone (PubMed:17138693).